Curated chemical-gene interactions, Comparative Toxicogenomics Database
Organism: Cavia porcellus

Effects on cell and tissue processes:
- [[oxalyldiaminopropionic acid co-treated with manganese chloride] results in increased lipid oxidation] which results in increased abundance of the compound, in Brain (PMID 19778223)

Compound: Lipid Peroxides (MeSH D008054)
